15-deoxyprostaglandin J2
Didelphidae, Comparative Toxicogenomics Database, MeSH C477819

15-deoxyprostaglandin J2 results in increased expression of:
- BAX (PMID 19167456)

15-deoxyprostaglandin J2 results in increased activity of protein:
- CASP3 (PMID 19167456)

15-deoxyprostaglandin J2 results in decreased activity of protein:
- PRKACA (PMID 19167456)

15-deoxyprostaglandin J2 results in decreased expression of protein:
- RELA (PMID 19167456)

Interactions in context:
- RELA inhibits the reaction [15-deoxyprostaglandin J2 results in increased expression of BAX] (PMID 19167456)
- aspartyl-glutamyl-valyl-aspartal inhibits the reaction [15-deoxyprostaglandin J2 results in increased activity of CASP3 protein] (PMID 19167456)
- RELA inhibits the reaction [15-deoxyprostaglandin J2 results in increased activity of CASP3 protein] (PMID 19167456)
- 15-deoxyprostaglandin J2 inhibits the reaction [Colforsin results in increased activity of PRKACA protein] (PMID 19167456)
- RELA results in decreased susceptibility to 15-deoxyprostaglandin J2 (PMID 19167456)
